Reaction: O2 + Catechol <-> 2-Hydroxymuconate semialdehyde (SABIO-RK)

Burkholderia xenovorans LB400: biphenyl-2,3-diol 1,2-dioxygenase (EC 1.13.11.39), bphC (P47228). Source: Purification and crystallization of 2,3-dihydroxybiphenyl 1,2-dioxygenase (PMID 8428946).
  O2 + Catechol => 2-Hydroxymuconate semialdehyde; rate law Michaelis-Menten; pH 8, 25 °C; Km(Catechol) 0.00054 ± 3e-05 M
Pseudomonas stutzeri: catechol 2,3-dioxygenase (EC 1.13.11.2), cdo (Q8KLV4). Source: The role of the conserved residues His-246, His-199, and Tyr-255 in the catalysis of catechol 2,3-dioxygenase from Pseudomonas stutzeri OX1 (PMID 15347689).
  Catechol + O2 => 2-Hydroxymuconate semialdehyde; recombinant; pH 7.5, 25 °C; kcat/Km(Catechol) 1.2e+08 M^-1 s^-1, kcat 200 ± 15 s^-1, Km(Catechol) 1.5e-06 ± 2.7e-07 M
  O2 + Catechol => 2-Hydroxymuconate semialdehyde
  Catechol + O2 => 2-Hydroxymuconate semialdehyde
Rhodococcus sp.: catechol 2,3-dioxygenase (EC 1.13.11.2).
  Catechol + O2 => 2-Hydroxymuconate semialdehyde; recombinant; pH 8.1, 8 °C; Km(Catechol) 0.0011 M